SWA2 (SGD:S000002728)
GO-CAM causal activity model. Organism: Saccharomyces cerevisiae S288C.

Annotated activities:
- SWA2 has clathrin binding [direct assay: PMID 16687570]
- SWA2 acts in clathrin coat disassembly [mutant phenotype: PMID 11146663]
- SWA2 acts in endoplasmic reticulum inheritance [mutant phenotype: PMID 11553703]
- SWA2 has ubiquitin binding [direct assay: PMID 18948116]
Other statements:
- SWA2 (located in cytosol) [high throughput direct assay: PMID 26928762]
- SWA2 (located in endoplasmic reticulum membrane) [direct assay: PMID 11553703]